Curated chemical-gene interactions, Comparative Toxicogenomics Database
Organism: Mus musculus

Effects on cell and tissue processes:
- [Arsenic Trioxide affects bile acid metabolic process] which results in decreased abundance of the compound, in Spermatogonia, Cell Line, Transformed (PMID 31846860)

Compound: 3,7,12-trihydroxycoprostanic acid (MeSH C003681)
